MNXR167223: reaction in the MetaNetX namespace

Reaction: (9Z,12Z,15Z)-octadecatrienoyl-CoA + A + 2 H2O = AH2 + O2 + (9Z,12Z)-octadecadienoyl-CoA
Not balanced or not checked.
Compounds:
- (9Z,12Z,15Z)-octadecatrienoyl-CoA (MNXM1104785; chebi:74034), C39H60N7O17P3S, charge -4, SMILES CC/C=C\C/C=C\C/C=C\CCCCCCCC(=O)SCCNC(=O)CCNC(=O)[C@H](O)C(C)(C)COP(=O)([O-])OP(=O)([O-])OC[C@H]1O[C@@H](N2C=NC3=C2N=CN=C3N)[C@H](O)[C@@H]1OP(=O)([O-])[O-]
- A (MNXM35; chebi:13193), H4*, charge 0, SMILES [H][*]([H])([H])[H]
- H2O (WATER; mnx:WATER), H2O, charge 0, SMILES [H]O[H]
- AH2 (MNXM1105763; chebi:17499), H4*, charge 0, SMILES [H][*]([H])([H])[H]
- O2 (MNXM735438; chebi:15379), O2, charge 0, SMILES O=O
- (9Z,12Z)-octadecadienoyl-CoA (MNXM735506; chebi:57383), C39H62N7O17P3S, charge -4, SMILES CCCCC/C=C\C/C=C\CCCCCCCC(=O)SCCNC(=O)CCNC(=O)[C@H](O)C(C)(C)COP(=O)([O-])OP(=O)([O-])OC[C@H]1O[C@@H](N2C=NC3=C2N=CN=C3N)[C@H](O)[C@@H]1OP(=O)([O-])[O-]

The same reaction in each source database:
- Rhea 36891: (9Z,12Z)-octadecadienoyl-CoA + AH2 + O2 = (9Z,12Z,15Z)-octadecatrienoyl-CoA + A + 2 H2O
